Metabolic Control of Redox and Redox Control of Metabolism in Plants
Metabolic Control of Redox and Redox Control of Metabolism in Plants. Peter Geigenberger, et al. Antioxid Redox Signal. 2014 Sep 20;21(9):1389-1421. PMC4158967, F4

Model of the signaling pathways controlling redox regulation of starch biosynthesis. Light activation of starch synthesis involves post-translational redox activation of AGPase in the chloroplast via the Fdx/Trx f system (, ). NTRC, containing both a NADP-Trx reductase and a Trx in a single polypeptide, serves as an alternative system for transferring reducing equivalents from NADPH to AGPase, thereby enhancing storage starch synthesis (, ). In the light, NTRC is mainly linked to photoreduced Fdx via Fdx-NADP reductase (FNR) and complements the FTR/Trx system in activating AGPase. In the dark or in non-photosynthetic tissues, NTRC is primarily linked to NADPH provided by sugar oxidation via the initial reactions of the oxidative pentose phosphate pathway (OPP) and in this way, regulates AGPase independently of the Fdx/Trx system. The role of the OPP in regulating starch synthesis has been recently confirmed (). There is also evidence that alterations in mitochondrial redox status are transmitted to the plastid via the malate valve (), leading to changes in redox activation of AGPase and starch synthesis () (). Redox activation of AGPase is also promoted by sugars, involving cytosolic sugar signaling components such as trehalose-6-phosphate (Tre6P) and SNF1-related protein kinase (SnRK1), although the underlying mechanisms have not yet been resolved (, , , ). For Abbreviations, see Abbreviations Used secton. To see this illustration in color, the reader is referred to the web version of this article at www.liebertpub.com/ars

Possible Homo sapiens genes, matched automatically to the figure's text: TNFSF14, ITGA5, ITGB1, FDX1, DECR1, TXN, VAC14
